Regulon: ERF11 regulon
Species: Arabidopsis thaliana
Database: AGRIS AtRegNet
Regulator gene: AT1G28370, ERF domain protein 11

Targets (1):
- IRX6 (AT5G15630), COBRA-like extracellular glycosyl-phosphatidyl inositol-anchored protein family: direct, Taylor-Teeples et al. 2014, PMID 25533953
